A drug

Properties:
  Formula: C49H70N4O5S
  Exact mass: 826.5067
  Mol weight: 827.17

Efficacy:
  Antiviral, Maturation inhibitor

Targets:
  HIV gag

Pathways of the targets:
  Viral genome structure (ko03230)
  Viral life cycle - HIV-1 (ko03250)
  Virion - Human immunodeficiency virus (ko03260)

Name of this drug: Zegruvirimat (USAN/INN)
KEGG drug D12944

Classification:
  Antimicrobials > Antivirals > Virus maturation inhibitor > HIV maturation inhibitor

Comment:
  Treatment of HIV infection
  Chemical structure group: DG03319

Cross-references:
  CAS: 2122781-86-4
  PubChem: 500141094
